Reaction: CO2 (MNXM13) + ADP (MNXM40333) + phosphoenolpyruvate (MNXM73) = ATP (MNXM3) + oxaloacetate (MNXM46)
Mass and charge balanced.
Compounds:
- CO2 (MNXM13; chebi:16526), CO2, charge 0, SMILES O=C=O
- ADP (MNXM40333; chebi:456216), C10H12N5O10P2, charge -3, SMILES NC1=NC=NC2=C1N=CN2[C@@H]1O[C@H](COP(=O)([O-])OP(=O)([O-])[O-])[C@@H](O)[C@H]1O
- phosphoenolpyruvate (MNXM73; chebi:58702), C3H2O6P, charge -3, SMILES C=C(OP(=O)([O-])[O-])C(=O)[O-]
- ATP (MNXM3; chebi:30616), C10H12N5O13P3, charge -4, SMILES NC1=NC=NC2=C1N=CN2[C@@H]1O[C@H](COP(=O)([O-])OP(=O)([O-])OP(=O)([O-])[O-])[C@@H](O)[C@H]1O
- oxaloacetate (MNXM46; chebi:16452), C4H2O5, charge -2, SMILES O=C([O-])CC(=O)C(=O)[O-]

The same reaction in each source database:
- BiGG: ADP C10H12N5O10P2 + CO2 CO2 + Phosphoenolpyruvate = ATP C10H12N5O13P3 + Oxaloacetate
- KEGG: ATP + Oxaloacetate <=> ADP + Phosphoenolpyruvate + CO2
- MetaCyc: oxaloacetate + ATP <=> CO2 + phosphoenolpyruvate + ADP
- Rhea: oxaloacetate + ATP = phosphoenolpyruvate + ADP + CO2
- SABIO-RK: ATP + Oxaloacetate = Phosphoenolpyruvate + ADP + CO2
- ModelSEED: ATP + Oxaloacetate = ADP + CO2 + Phosphoenolpyruvate
- VMH: ATP + Oxaloacetate => Carbon dioxide + ADP + Phosphoenolpyruvate

Names: Phosphoenolpyruvate carboxykinase; Phosphoenolpyruvatecarboxykinase,atp; Phosphoenolpyruvate carboxykinase, mitochondria; ATP:oxaloacetate carboxy-lyase (transphosphorylating;phosphoenolpyruvate-forming); ATP:oxaloacetate carboxy-lyase (transphosphorylating); ATP:oxaloacetate carboxy-lyase (transphosphorylating, phosphoenolpyruvate-forming); PEP carboxykinase; PEP carboxylase; PEPCK; PEPCK (ATP); PEPK; R00341; phosphoenolpyruvate carboxykinase; phosphoenolpyruvate carboxykinase (ATP); phosphoenolpyruvate carboxylase; phosphoenolpyruvate carboxylase (ATP); phosphoenolpyruvic carboxykinase; phosphoenolpyruvic carboxylase; phosphopyruvate carboxykinase; phosphopyruvate carboxykinase (adenosine triphosphate); phosphopyruvate carboxylase (ATP); phosphoenolpyruvate carboxykinase, mitochondria; R_PPCKm
EC numbers: 4.1.1.49 (phosphoenolpyruvate carboxykinase (ATP))
Source identifiers: BiGG PPCK, BiGG PPCKg, BiGG PPCKm, KEGG R00341, MetaCyc PEPCARBOXYKIN-RXN, Rhea 18617, SABIO-RK 151, ModelSEED rxn00247, ModelSEED rxn35519, VMH PPCK, VMH PPCKr
MetaNetX MNXR103099
